EC 1.2.1.39: phenylacetaldehyde dehydrogenase

Class: Oxidoreductases (EC 1.-.-.-) > Acting on the aldehyde or oxo group of donors (EC 1.2.-.-) > With NAD(+) or NADP(+) as acceptor (EC 1.2.1.-)
Reaction catalysed:
- 2-phenylacetaldehyde + NAD(+) + H2O = 2-phenylacetate + NADH + 2 H(+)
Rhea reactions: 2-phenylacetaldehyde + NAD(+) + H2O = 2-phenylacetate + NADH + 2 H(+) (RHEA:21392)
Pathways recorded on its proteins:
- Aromatic compound metabolism (2)
- Amino-acid degradation; L-phenylalanine degradation; phenylacetate from L-phenylalanine (1)

Swiss-Prot proteins (3 in 3 organisms):
- Antirrhinum majus (Garden snapdragon): BALDH (C7A2A0)
- Escherichia coli (strain K12): feaB (P80668)
- Pseudomonas fluorescens: styD (O06837)
